Organism: Campylobacter jejuni subsp. doylei (strain ATCC BAA-1458 / RM4099 / 269.97)

Sub-pathway: N-acetyl-alpha-D-glucosamine 1-phosphate from alpha-D-glucosamine 6-phosphate (route II)
Step 2 of 2: Bifunctional protein GlmU, gene glmU (JJD26997_1193), UniProt A7H432, EC 2.7.7.23, 2.3.1.157
  alpha-D-glucosamine 1-phosphate + acetyl-CoA = N-acetyl-alpha-D-glucosamine 1-phosphate + CoA + H(+) [RHEA:13725]
  N-acetyl-alpha-D-glucosamine 1-phosphate + UTP + H(+) = UDP-N-acetyl-alpha-D-glucosamine + diphosphate [RHEA:13509]
  Cofactors: Mg(2+)
  Location: Cytoplasm
  Evidence for the pathway: by sequence model

Sub-pathway: UDP-N-acetyl-alpha-D-glucosamine from N-acetyl-alpha-D-glucosamine 1-phosphate
Step 1 of 1: Bifunctional protein GlmU, gene glmU (JJD26997_1193), UniProt A7H432, EC 2.7.7.23, 2.3.1.157
  alpha-D-glucosamine 1-phosphate + acetyl-CoA = N-acetyl-alpha-D-glucosamine 1-phosphate + CoA + H(+) [RHEA:13725]
  N-acetyl-alpha-D-glucosamine 1-phosphate + UTP + H(+) = UDP-N-acetyl-alpha-D-glucosamine + diphosphate [RHEA:13509]
  Cofactors: Mg(2+)
  Location: Cytoplasm
  Evidence for the pathway: by sequence model

Pathway: UDP-N-acetyl-alpha-D-glucosamine biosynthesis (nucleotide-sugar biosynthesis) in Campylobacter jejuni subsp. doylei (strain ATCC BAA-1458 / RM4099 / 269.97).
